Magnesium Sulfate
organism not stated, Comparative Toxicogenomics Database, MeSH D008278

Interactions in context:
- [Magnesium Sulfate co-treated with Calcium Gluconate] inhibits the reaction [Oxalates inhibits the reaction [NGF protein results in increased transport of Calcium]] (PMID 21981408)
- [Magnesium Sulfate co-treated with Calcium Gluconate] inhibits the reaction [Oxalates results in decreased susceptibility to NGF protein] (PMID 21981408)
- [Magnesium Sulfate co-treated with Calcium Gluconate] inhibits the reaction [Oxaliplatin inhibits the reaction [NGF protein results in increased transport of Calcium]] (PMID 21981408)
- [Magnesium Sulfate co-treated with Calcium Gluconate] inhibits the reaction [Oxaliplatin results in decreased susceptibility to NGF protein] (PMID 21981408)

Effects on cell and tissue processes:
- Magnesium Sulfate inhibits the reaction [AGT protein results in increased regulation of blood pressure], in Cardiovascular System (PMID 6465220)
